Reaction: Histidyltryptophyldiketopiperazine + Dimethylallyl diphosphate <=> Roquefortine D + Diphosphate
KEGG reaction R12437

[Equation]
Histidyltryptophyldiketopiperazine + Dimethylallyl diphosphate <=> Roquefortine D + Diphosphate

[Compounds]
  Diphosphate (C00013, H4P2O7)
  Dimethylallyl diphosphate (C00235, C5H12O7P2)
  Histidyltryptophyldiketopiperazine (C22162, C17H17N5O2)
  Roquefortine D (C22163, C22H25N5O2)

[Pathways]
  Staurosporine biosynthesis (map00404)
  Biosynthesis of secondary metabolites (map01110)

[Enzymes]
  (EC 2.5.1.-)

[Orthologs]
  roquefortine prenyltransferase (ROQD, K23889)

[Comment]
  roquefortine prenyltransferase
